5 reactions in ModelSEED biochemistry, ordered through shared intermediates.

1. RXN-11006.c (rxn21306): O2 + H+ + Putrescine => H2O + N-hydroxyputrescine
2. RXN-11007.c (rxn21307): Succinyl-CoA + N-hydroxyputrescine <=> CoA + N-hydroxy-N-succinyl-putrescine
3. RXN-11008.c (rxn21308): ATP + 2 N-hydroxy-N-succinyl-putrescine <=> PPi + AMP + H+ + pre-putrebactin. dG'0 -8.6 +/- 0.5 kcal/mol (eQuilibrator)
4. RXN-11009.c (rxn21309): ATP + pre-putrebactin => PPi + AMP + H+ + putrebactin
5. unnamed reaction (rxn43405): NADPH + O2 + Putrescine => H2O + NADP + N-hydroxyputrescine. EC 1.14.13.M63

Name of this MetaCyc pathway: putrebactin biosynthesis
Classes: Siderophore Biosynthesis; Secondary Metabolite Biosynthesis